PHF12: pathway-derived functional interactions
Reactome functional interaction network. Organism: Homo sapiens.

- PHF12 is acted on by [expression control] SIX5.